A drug

[Properties]
  Formula: C11H23NO4
  Exact mass: 233.1627
  Mol weight: 233.3046

[Efficacy]
  Supplement (vitamin B complex)

The drug described above: Pantothenyl ethylether (JAN)
KEGG drug D01694
Also called: Pantothenyl ethyl ether

[Classification]
  Risk category of Japanese OTC drugs > Third-class OTC drugs > Inorganic and organic chemicals > Pantothenyl ethylether

[Cross-references]
  CAS: 667-83-4
  PubChem: 7848757
  ChEBI: 31960
  LigandBox: D01694
  NIKKAJI: J186.566H
